EC 3.1.3.29, N-acylneuraminate-9-phosphatase (SABIO-RK enzyme)
Other names: N-acylneuraminate-9-phosphate phosphohydrolase; acylneuraminate 9-phosphatase; N-acylneuraminic acid 9-phosphate phosphatase; N-acylneuraminic (sialic) acid 9-phosphatase
Class: Hydrolases > Acting on ester bonds > Phosphoric monoester hydrolases

Reactions measured:
- ATP + H2O <-> ADP + Phosphate
- H2O + 2-Phosphoglycolate <-> Phosphate + Glycolate
- Phosphoenolpyruvate + H2O <-> Pyruvate + Phosphate
- H2O + sn-Glycerol 3-phosphate <-> Phosphate + Glycerol
- H2O + Glycerol 2-phosphate <-> Phosphate + Glycerol
- H2O + N-Acetylneuraminate 9-phosphate <-> Phosphate + N-Acetylneuraminate
- H2O + N-Acylneuraminate 9-phosphate <-> Phosphate + N-Acylneuraminate
- H2O + Sorbitol 6-phosphate <-> Phosphate + Sorbitol
- H2O + 4-Nitrophenyl phosphate <-> Phosphate + p-Nitrophenol
- H2O + Ribose 5-phosphate <-> Phosphate + Ribose
- H2O + Glucose 6-phosphate <-> Phosphate + Glucose
- H2O + 6-Phosphogluconate <-> Phosphate + Gluconate
- H2O + Glucose 1-phosphate <-> Phosphate + Glucose
- H2O + Mannose 6-phosphate <-> Phosphate + D-Mannose
- H2O + Fructose 6-phosphate <-> Phosphate + Fructose
- H2O + O-Phospho-L-serine <-> Phosphate + Serine
- Glycerate 3-phosphate + H2O <-> Phosphate + Glycerate
- H2O + Fructose 1,6-bisphosphate <-> Phosphate + Fructose 6-phosphate
- H2O + N-Acetylglucosamine 6-phosphate <-> Phosphate + N-Acetylglucosamine
- H2O + Ribulose 5-phosphate <-> Phosphate + Ribulose
- H2O + Arabinose 5-phosphate <-> Phosphate + Arabinose
- H2O + N-Acetyl-D-mannosamine 6-phosphate <-> Phosphate + N-Acetylmannosamine
- H2O + Glucosamine 6-phosphate <-> Phosphate + Glucosamine